A drug

[Properties]
  Formula: C16H16N4O8S
  Exact mass: 424.0689
  Mol weight: 424.39

[Efficacy]
  Antibacterial, Cell wall biosynthesis inhibitor

[Targets]
  penicillin binding protein

[Pathways of the targets]
  Peptidoglycan biosynthesis (ko00550)

[Class]
  Antibacterial
  DG01710  beta-Lactam antibiotic
  DG01714  Cephalosporin skeleton group
  DG01488  Cephem
  DG01775  Second-generation cephalosporin
  DG01804  Oxyimino beta-lactam

The drug described above: Cefuroxime (USAN/INN)
KEGG drug D00262

[Classification]
  Anatomical Therapeutic Chemical (ATC) classification > J ANTIINFECTIVES FOR SYSTEMIC USE > J01 ANTIBACTERIALS FOR SYSTEMIC USE > J01D OTHER BETA-LACTAM ANTIBACTERIALS > J01DC Second-generation cephalosporins > J01DC02 Cefuroxime
  Anatomical Therapeutic Chemical (ATC) classification > S SENSORY ORGANS > S01 OPHTHALMOLOGICALS > S01A ANTIINFECTIVES > S01AA Antibiotics > S01AA27 Cefuroxime
  Drug groups > Antibacterial > DG01710  beta-Lactam antibiotic > DG01714  Cephalosporin skeleton group > DG01488  Cephem > DG00558  Cefuroxime
  Drug groups > Antibacterial > DG01775  Second-generation cephalosporin > DG00558  Cefuroxime
  Drug groups > Antibacterial > DG01804  Oxyimino beta-lactam > DG00558  Cefuroxime
  Antimicrobials > Antibacterials > Cell wall biosynthesis inhibitor, beta-lactam > Second-generation cephalosporin
  Prodrugs [br08324.html]

[Comment]
  Same as: C06894
  ATC code: J01DC02 S01AA27
  Chemical structure group: DG00558
  Product (DG00558): D00914<JP/US> D00915<US>

[Cross-references]
  CAS: 55268-75-2
  PubChem: 7847328
  ChEBI: 3515
  PDB-CCD: KOV[PDBj]
  LigandBox: D00262
  J-GLOBAL: J13.093A
